Organism: Mus musculus

Receptors in cell-cell communication lists:
Epor (Erythropoietin receptor): listed by OmniPath ligrecextra; PMID 10374881
Ngfr (Tumor necrosis factor receptor superfamily member 16): listed by OmniPath ligrecextra

Ligand: Klk1b16
Protein name: Kallikrein 1-related peptidase b16